MIBiG BGC0000127: pyoluteorin

Organism: Pseudomonas protegens Pf-5 (NCBI taxon 220664)
Biosynthetic class: PKS
Locus: AF081920.3
Annotation: completeness unknown, quality questionable.

Compounds
- pyoluteorin: C11H7Cl2NO3, 270.9803 Da; SMILES OC1=CC=CC(O)=C1C(=O)C1=CC(Cl)=C(Cl)N1; bioactivity: antifungal; database ids npatlas:NPA02175, pubchem:33137

Genes, in cluster order
- pltM (AAD24882.1; 502 aa, - strand): putative halogenase. predicted role: biosynthetic, additional; domains Trp_halogenase
- pltR (AAD24883.1; 343 aa, - strand): transcriptional activator of pyoluteorin biosynthetic genes. predicted role: regulatory
- pltL (AAD24885.1; 88 aa, + strand): PltL. predicted role: biosynthetic, additional; domain order PP-binding
- pltA (AAD24884.1; 449 aa, + strand): putative halogenase. predicted role: biosynthetic, additional; domains Pyr_redox_2, Trp_halogenase
- pltB (AAC38075.1; 2458 aa, + strand): polyketide synthase type I. predicted role: biosynthetic; domain order PKS_KS(Hybrid-KS) - PKS_AT - PKS_PP - PKS_KS(Hybrid-KS) - PKS_PP
- pltC (AAC38076.1; 1774 aa, + strand): polyketide synthase type I. predicted role: biosynthetic; domain order PKS_KS(Hybrid-KS) - PKS_AT - PKS_KR - PKS_PP
- pltD (AAD24878.1; 544 aa, + strand): PltD. predicted role: biosynthetic, additional
- pltE (AAD24879.1; 380 aa, + strand): putative acyl-CoA dehydrogenase. predicted role: biosynthetic, additional; domains Acyl-CoA_dh_N, Acyl-CoA_dh_M, Acyl-CoA_dh_1
- pltF (AAD24881.1; 498 aa, + strand): putative acyl-CoA synthetase. predicted role: biosynthetic, additional; domain order AMP-binding
- pltG (AAD24880.1; 260 aa, + strand): putative thioesterase. predicted role: biosynthetic, additional; domain order Thioesterase
- pltZ (AAV66097.1; 223 aa, - strand): PltZ. predicted role: regulatory
- pltI (AAV66098.1; 337 aa, + strand): PltI. predicted role: transport
- PltJ (AAV66099.1; 589 aa, + strand): PltJ. predicted role: transport
- pltK (AAX56375.1; 382 aa, + strand): PltK. predicted role: transport
- pltN (AAX56376.1; 372 aa, + strand): PltN. predicted role: transport
- pltO (AAX56377.1; 498 aa, + strand): PltO. predicted role: transport
- pltP (AAX56378.1; 201 aa, + strand): PltP. predicted role: transport
- AAX56379.1 (381 aa, - strand): predicted zinc-binding oxidoreductase. predicted role: biosynthetic, additional; domain order PKS_ER

References: PMID 9434161, PMID 10094695, PMID 16269724